Organism: Xanthobacter versatilis

Sub-pathway: L-valine from pyruvate
Step 2 of 4: Ketol-acid reductoisomerase (NADP(+)), gene ilvC (Xaut_1490), UniProt A7IFE5, EC 1.1.1.86
  (2R)-2,3-dihydroxy-3-methylbutanoate + NADP(+) = (2S)-2-acetolactate + NADPH + H(+) [RHEA:22068]
  (2R,3R)-2,3-dihydroxy-3-methylpentanoate + NADP(+) = (S)-2-ethyl-2-hydroxy-3-oxobutanoate + NADPH + H(+) [RHEA:13493]
  Cofactors: Mg(2+)
  Evidence for the pathway: by sequence model
Step 3 of 4: Dihydroxy-acid dehydratase, gene ilvD (Xaut_0070), UniProt A7IBD6, EC 4.2.1.9
  (2R)-2,3-dihydroxy-3-methylbutanoate => 3-methyl-2-oxobutanoate + H2O [RHEA:24809]
  (2R,3R)-2,3-dihydroxy-3-methylpentanoate => (S)-3-methyl-2-oxopentanoate + H2O [RHEA:27694]
  Cofactors: [2Fe-2S] cluster, Mg(2+)
  Function: Functions in the biosynthesis of branched-chain amino acids. Catalyzes the dehydration of (2R,3R)-2,3-dihydroxy-3-methylpentanoate (2,3-dihydroxy-3-methylvalerate) into 2-oxo-3-methylpentanoate (2-oxo-3-methylvalerate) and of (2R)-2,3-dihydroxy-3-methylbutanoate (2,3-dihydroxyisovalerate) into 2-oxo-3-methylbutanoate (2-oxoisovalerate), the penultimate precursor to L-isoleucine and L-valine, respectively.
  Evidence for the pathway: by sequence model

Pathway: L-valine biosynthesis (amino-acid biosynthesis) in Xanthobacter versatilis.
